Outer membrane protein assembly factor BamB (bamB, b2512, UniProt P77774)

Organism: Escherichia coli K-12 MG1655
General function: protein insertion into membrane
Specific function: Part of the outer membrane protein assembly complex, which is involved in assembly and insertion of beta-barrel proteins into the outer membrane. Nonessential member of the complex, which may orient the flexible periplasmic domain of BamA for interaction with other Bam components, chaperones and nascent outer membrane proteins.

Gene Ontology
Function: Bam protein complex; Gram-negative-bacterium-type cell outer membrane assembly; identical protein binding; protein insertion into membrane